CMP-3-deoxy-D-manno-octulosonate biosynthesis in Dechloromonas aromatica (strain RCB)

Class: Nucleotide-sugar biosynthesis

Sub-pathway: CMP-3-deoxy-D-manno-octulosonate from 3-deoxy-D-manno-octulosonate and CTP
Step 1 of 1: 3-deoxy-manno-octulosonate cytidylyltransferase, gene kdsB (Daro_3206), UniProt Q47B45, EC 2.7.7.38
  3-deoxy-alpha-D-manno-oct-2-ulosonate + CTP = CMP-3-deoxy-beta-D-manno-octulosonate + diphosphate [RHEA:23448]
  Location: Cytoplasm
  Evidence for the pathway: by sequence model
